Candidate Homo sapiens genes, from OCR of the figure and alias matching: EGF, FGF1, EGFR, FGFR1

Caption: Schematic model illustatrating the redox regulation of PD-L1 expression through growth factor signaling. Activation of K-rasG12V promotes ROS generation due to K-ras-induced mitochondrial dysfunction. The elevated ROS promotes FGFR1 expression at the transcriptional level. The signals from growth factor receptors (FGFR1 and EGFR) activate the Akt signaling pathway, which enhances the transcription of PD-L1 gene, leading to a significant increase of PD-L1 mRNA and protein. The subsequent interaction of PD-L1 with PD-1 on T cells lead to immunosuppression.
Paper: Regulation of PD-L1 expression in K-ras-driven cancers through ROS-mediated FGFR1 signaling. Christophe Glorieux, et al. Redox Biol. 2021 Jan;38:101780. PMC7658718, Fig. 7
Pathway figure: Schematic model illustatrating the redox regulation of PD-L1 expression through growth factor signaling
